type VI secretion system protein ImpJ
KEGG ortholog K11893
Symbol: impJ, vasE

## Pathways
  Biofilm formation - Pseudomonas aeruginosa (map02025)

## Functional classification
  KEGG Orthology (KO) > Brite Hierarchies > Protein families: signaling and cellular processes > Secretion system
  Secretion system > Type VI secretion system > Imp/Vas secretion system core components

## Genes in model organisms
  Pseudomonas aeruginosa PAO1: PA0079, PA1667, PA2363

## Cross-references
  COG: COG3522
  TC: 3.A.23.1

## References
  Filloux A et al. The bacterial type VI secretion machine: yet another player for protein transport across membranes. Microbiology 154:1570-83 (2008) doi:10.1099/mic.0.2008/016840-0
  Coulthurst SJ. The Type VI secretion system - a widespread and versatile cell targeting system. Res Microbiol 164:640-54 (2013) doi:10.1016/j.resmic.2013.03.017
